hexokinase (type II) (EC 2.7.1.1): catalytic mechanism

Yeast Hexokinase PII is one of the two isoenzymes present in Saccharomyces cerevisiae which are able to catalyse the phosphorylation of glucose to glucose-6-phosphate. This is the first step in glycolysis, so is of vital importance as it creates an intermediate which can be passed into many other pathways such as glycogen synthesis and the pentose phosphate pathway. 80% sequence identity is observed between the isoenzymes, and both show significant structural identity to the mammalian form of the enzyme, allowing them to be placed together in the same homologous family.
Reference protein: Hexokinase-2, HXK2 (P04807) of Saccharomyces cerevisiae (strain ATCC 204508 / S288c) (Baker's yeast)
Reaction: ATP(4-) (CHEBI:30616) + hydroxy group (CHEBI:43176) => ADP(3-) (CHEBI:456216) + phosphate group(2-) (CHEBI:68546) + hydron (CHEBI:15378)

Catalytic residues:
- Ser158 (Ser158 in PDB 1ig8 chain A, CATH 3.30.420.40): electrostatic stabiliser
- Arg173 (Arg173 in PDB 1ig8 chain A, CATH 3.30.420.40): electrostatic stabiliser
- Asp211 (Asp211 in PDB 1ig8 chain A, CATH 3.40.367.20): proton shuttle (general acid/base)

Mechanism proposal 1 (rating 3 of 3): The reaction proceeds via an SN2 mechanism with the 6C OH of the glucose acting as a nucleophile, due to deprotonation by Asp 211, to attack the gamma phosphate of ATP. In doing so the position of glucose in the binding site changes to bring it within optimum hydrogen bonding distance of Ser 158, thus stabilising the reaction's transition state. The pentavalent phosphate is stabilised by electrostatic interactions with Lys 173's positively charged side chain.
Step 1. 
References: Glucose phosphorylation. Site-directed mutations which impair the catalytic function of hexokinase. (PMID:2005085); The High Resolution Crystal Structure of Yeast Hexokinase PII with the Correct Primary Sequence Provides New Insights into Its Mechanism of Action (PMID:10749890)
